Glycosylphosphatidylinositols
Homo sapiens, Comparative Toxicogenomics Database, MeSH D017261

Interactions in context:
- Glycosylphosphatidylinositols deficiency inhibits the reaction [Bacterial Toxins results in increased phosphorylation of ATF2 protein] (PMID 17030583)
- PIGV protein results in increased chemical synthesis of Glycosylphosphatidylinositols (PMID 15623507)
- Glycosylphosphatidylinositols deficiency inhibits the reaction [Bacterial Toxins affects the localization of PTPRZ1 protein] (PMID 17030583)

Effects on cell and tissue processes:
- Glycosylphosphatidylinositols results in increased glycolytic process, in Blood Platelets (PMID 1835382)
- Glycosylphosphatidylinositols deficiency inhibits the reaction [Bacterial Toxins results in increased positive regulation by symbiont of host receptor-mediated endocytosis], in Duodenum, Cell Line, Tumor (PMID 17030583)
- Glycosylphosphatidylinositols deficiency inhibits the reaction [Bacterial Toxins results in increased positive regulation by symbiont of host vacuole organization], in Duodenum, Cell Line, Tumor (PMID 17030583)
- Glycosylphosphatidylinositols deficiency inhibits the reaction [Bacterial Toxins results in increased positive regulation of p38MAPK cascade], in Duodenum, Cell Line, Tumor (PMID 17030583)
- Glycosylphosphatidylinositols deficiency inhibits the reaction [Bacterial Toxins results in increased protein transport into plasma membrane raft], in Duodenum, Cell Line, Tumor (PMID 17030583)
- Glycosylphosphatidylinositols deficiency inhibits the reaction [[Bacterial Toxins results in increased protein transport into plasma membrane raft] which affects the localization of PTPRZ1 protein], in Duodenum, Cell Line, Tumor (PMID 17030583)
